N5-carboxyaminoimidazole ribonucleotide synthetase (Formate-dependent phosphoribosylglycinamide formyltransferase, purT, UniProt B7UYK0)

Organism: Pseudomonas aeruginosa LESB58
EC: 2.1.2.-
Copies in the complex: 2

Reactions catalysed:
5-Aminoimidazole ribonucleotide + Hydrogen carbonate + Adenosine triphosphate => N5-Carboxyaminoimidazole ribonucleotide + Adenosine diphosphate + Phosphate + 2 Hydrogen Ion
5-Aminoimidazole ribonucleotide + Hydrogen carbonate + Adenosine triphosphate => 5-Phosphoribosyl-5-carboxyaminoimidazole + Adenosine diphosphate + Phosphate + Hydrogen Ion

Function:
Involved in the de novo purine biosynthesis. Catalyzes the transfer of formate to 5-phospho-ribosyl-glycinamide (GAR), producing 5-phospho-ribosyl-N-formylglycinamide (FGAR). Formate is provided by PurU via hydrolysis of 10-formyl-tetrahydrofolate.